Subunit: GPSM2
Organism: Homo sapiens

Complexes listed under this subunit:
GPSM2 x12, NUMA1 x12 [PDB; PDB:6hc2]
GPSM2 x3, INSC x3 [PDB, hu.MAP3; PDB:3sf4]
GPSM2, FRMPD4 [PDB; PDB:4wnf, PDB:4wne, PDB:4wng, PDB:4wnd]